Reaction: L-PHOSPHATIDATE + CoA = 1-Lysophosphatidates + ACYL-COA
Not balanced or not checked.
Compounds:
- L-PHOSPHATIDATE (MNXM1107832; seedM:cpd27368), C5H5O8P*2, charge -2, SMILES [*]C(=O)OC[C@H](COP(=O)([O-])[O-])OC([*])=O
- CoA (MNXM727276; chebi:57287), C21H32N7O16P3S, charge -4, SMILES CC(C)(COP(=O)([O-])OP(=O)([O-])OC[C@H]1O[C@@H](N2C=NC3=C2N=CN=C3N)[C@H](O)[C@@H]1OP(=O)([O-])[O-])[C@@H](O)C(=O)NCCC(=O)NCCS
- 1-Lysophosphatidates (MNXM371431; seedM:cpd21780), C4H6O7P*, charge -2, SMILES [*]C(=O)O[C@H](CO)COP(=O)([O-])[O-]
- ACYL-COA (MNXM491059; seedM:cpd22234), C22H31N7O17P3S*, charge -4, SMILES [*]C(=O)SCCNC(=O)CCNC(=O)[C@H](O)C(C)(C)COP(=O)([O-])OP(=O)([O-])OC[C@H]1O[C@@H](N2C=NC3=C(N)N=CN=C32)[C@H](O)[C@@H]1OP(=O)([O-])[O-]

The same reaction in each source database:
- ModelSEED: 1-Lysophosphatidates + ACYL-COA = CoA + L-PHOSPHATIDATE

Names: 2-acylglycerol-3-phosphate O-acyltransferase; 2-ACYL2.3.1.15-RXN.c; 2-acylglycerophosphate acyltransferase; acyl-CoA:2-acyl-sn-glycerol 3-phosphate O-acyltransferase
EC numbers: 2.3.1.52 (2-acylglycerol-3-phosphate O-acyltransferase)
Source identifiers: ModelSEED rxn17382
MetaNetX MNXR173992
